Compound: N-Acetyl-D-mannosamine 6-phosphate
KEGG compound C04257
Also called: N-Acetylmannosamine 6-phosphate

Properties:
  Formula: C8H16NO9P
  Exact mass: 301.0563
  Mol weight: 301.19

Reactions:
  N-Acetyl-D-glucosamine 6-phosphate <=> N-Acetyl-D-mannosamine 6-phosphate (R02087, EC 5.1.3.9)
  ATP + N-Acetyl-D-mannosamine <=> ADP + N-Acetyl-D-mannosamine 6-phosphate (R02705, EC 2.7.1.60)
  N-Acetyl-D-mannosamine + Orthophosphate <=> N-Acetyl-D-mannosamine 6-phosphate + H2O (R02706, EC 3.1.3.-)
  N-Acetylneuraminate 9-phosphate + Orthophosphate <=> N-Acetyl-D-mannosamine 6-phosphate + Phosphoenolpyruvate + H2O (R04435, EC 2.5.1.56, 2.5.1.57)

Pathways:
  Amino sugar and nucleotide sugar metabolism (map00520)
  O-Antigen nucleotide sugar biosynthesis (map00541)
  Metabolic pathways (map01100)
  Biosynthesis of nucleotide sugars (map01250)

Modules:
  CMP-Neu5Ac/Neu5Gc biosynthesis, animals, UDP-GlcNAc => CMP-Neu5Ac => CMP-Neu5Gc (M00955)

Cross-references:
  PubChem: 6922
  ChEBI: 28273 62168
  PDB-CCD: BMX[PDBj]
  J-GLOBAL: J1.506.097B
